Organism: Saccharomyces cerevisiae S288C
Location: Membrane; Multi-pass membrane protein
General function: Involved in transmembrane transporter activity
Specific function: Probable glucose transporter

Metabolites:
D-Galactose; D-Glucose; D-Fructose; hydron; D-Mannose

Gene Ontology:
Component: cell part; membrane; membrane part; intrinsic to membrane; integral to membrane
Function: transporter activity; transmembrane transporter activity; substrate-specific transmembrane transporter activity
Process: transmembrane transport; establishment of localization; transport

References:
PMID 7670463, PMID 16847258

Protein: Hexose transporter HXT10 (HXT10, YFL011W, UniProt P43581)